Organism: Pelodictyon phaeoclathratiforme (strain DSM 5477 / BU-1)

Sub-pathway: 1,4-dihydroxy-2-naphthoate from chorismate
Step 2 of 7: 2-succinyl-5-enolpyruvyl-6-hydroxy-3-cyclohexene-1-carboxylate synthase, gene menD (Ppha_2423), UniProt B4SET5, EC 2.2.1.9
  isochorismate + 2-oxoglutarate + H(+) = 5-enolpyruvoyl-6-hydroxy-2-succinyl-cyclohex-3-ene-1-carboxylate + CO2 [RHEA:25593]
  Cofactors: Mg(2+), Mn(2+), thiamine diphosphate
  Evidence for the pathway: by sequence model

Pathway: 1,4-dihydroxy-2-naphthoate biosynthesis (quinol/quinone metabolism) in Pelodictyon phaeoclathratiforme (strain DSM 5477 / BU-1).
